DOLICHYL-DIPHOSPHOOLIGOSACCHARIDE_BIOSYNTHESIS
Arabidopsis thaliana, PlantGSEA

dolichyl-diphosphooligosaccharide biosynthesis

Collection: other

Genes (6):
LEW3, DPMS1, AT1G16570, GPT, PNT1, AT5G14850
